The 4 TMS DUF2975 or YoaS (YoaS) Family (TC 9.B.223)

Transporter Classification Database family. Class 9: Incompletely Characterized Transport Systems; subclass 9.B: Putative transport proteins.

The 4 TMS DUF2975 or YoaS (YoaS) Family

This family consists of many 4 TMS single domain proteins varying is size from about 120 aas to about 220 aas.